Curated chemical-gene interactions, Comparative Toxicogenomics Database
Organism: Homo sapiens

The compound results in decreased activity of protein:
- CYP1A1, CYP1A2 (PMID 20183062)
- CYP2C9, CYP2E1 (PMID 22634058)
- ACHE (PMID 33651127)
- CYP2B6 (PMID 22310298)

The compound results in increased expression of mRNA:
- CYP1A2, CYP2A6, CYP2B6, CYP3A4, NR1I3 (PMID 22310298)

The compound metabolite results in decreased activity of protein:
- ACHE (PMID 30625376)

The compound binds to protein:
- ALB (PMID 28407546)

The compound results in increased activity of protein:
- CYP3A4 (PMID 22310298)

Interactions in context:
- CYP2B6 protein results in increased metabolism of the compound (PMID 23415833)
- [CYP2B6 protein results in increased metabolism of the compound] which results in increased abundance of 4-bromo-2-chlorophenol (PMID 23415833)
- CYP2C19 protein results in increased metabolism of the compound (PMID 23415833)
- [CYP2C19 protein results in increased metabolism of the compound] which results in increased abundance of 4-bromo-2-chlorophenol (PMID 23415833)
- the compound inhibits the reaction [CYP2C9 protein results in increased hydroxylation of Tolbutamide] (PMID 22634058)
- the compound inhibits the reaction [CYP2E1 protein results in increased hydroxylation of Chlorzoxazone] (PMID 22634058)
- CYP3A4 protein results in increased metabolism of the compound (PMID 23415833)
- [CYP3A4 protein results in increased metabolism of the compound] which results in increased abundance of 4-bromo-2-chlorophenol (PMID 23415833)

Compound: profenofos (MeSH C024273)
